Reaction: chloroethane + Reduced acceptor + O2 = chloride + acetaldehyde + Acceptor + H2O
Not balanced or not checked.

The same reaction in each source database:
- KEGG: Chloroethane + Oxygen + Reduced acceptor <=> Acetaldehyde + Hydrochloric acid + Acceptor + H2O

Names: chloroethane,donor:oxygen oxidoreductase (dechlorinating, acetaldehyde-forming); ammonia monooxygenase
EC numbers: 1.13.12.-; 1.14.99.39 (ammonia monooxygenase)
Source identifiers: KEGG R09156
MetaNetX MNXR112593
